# Adenylyl selenate
KEGG compound C05686
Also called: Adenosine-5'-phosphoselenate

Properties
* Formula: C10H14N5O10PSe
* Exact mass: 474.9644
* Mol weight: 474.19

Reactions
* 2 Ferricytochrome c + Selenite + AMP <=> 2 Ferrocytochrome c + Adenylyl selenate (R04927, EC 1.8.99.2)
* ATP + Adenylyl selenate <=> ADP + 3'-Phosphoadenylyl selenate (R04928, EC 2.7.1.25)
* ATP + Selenate <=> Diphosphate + Adenylyl selenate (R04929, EC 2.7.7.4)

Pathways
* Selenocompound metabolism (map00450)

Cross-references
* PubChem: 7993
* J-GLOBAL: J2.758.815H
